EC 2.4.2.2: pyrimidine-nucleoside phosphorylase (BRENDA) (part 2 of 2)
Reaction: 2'-deoxyuridine + phosphate = Uracil + 2-deoxy-alpha-D-ribose 1-phosphate

kcat:
- 1.7 s-1 for uridine (mutant H169A, pH 7.5, temperature not specified in the publication); Streptococcus pyogenes [Tran 2011]
- 11.9 s-1 for 5-fluorodeoxyuridine (pH 7.6, 37°C); Mycoplasma hyorhinis [Vande Voorde 2012a]
- 15 s-1 for uridine (wild-type, pH 7.5, temperature not specified in the publication); Streptococcus pyogenes [Tran 2011]
- 17.5 s-1 for phosphate (cosubstrate deoxythymidine, pH 7.6, 37°C); Mycoplasma hyorhinis [Vande Voorde 2012a]
- 20.5 s-1 for thymidine (at pH 7.6 and 37°C); Mycoplasma hyorhinis [Vande Voorde 2014]
- 21.6 s-1 for thymidine (pH 7.6, 37°C); Mycoplasma hyorhinis [Vande Voorde 2012a]
- 24.6 s-1 for deoxyuridine (pH 7.6, 37°C); Mycoplasma hyorhinis [Vande Voorde 2012a]
- 277 s-1 for uridine (pH 7.0, 60°C); Parageobacillus thermoglucosidasius, Thermus thermophilus [Szeker 2012]
- 49 s-1 for 4-thiouridine (pH 7.5, 25°C, uridine phosphorylase activity); Escherichia coli [Panova 2004]
- 6.1 s-1 for 5-fluorouridine (pH 7.6, 37°C); Mycoplasma hyorhinis [Vande Voorde 2012a]
- 6.4 s-1 for 5-iodouridine (pH 7.6, 37°C); Mycoplasma hyorhinis [Vande Voorde 2012a]
- 63 s-1 for 4-thiothymidine (pH 7.5, 25°C, thymidine phosphorylase activity); Escherichia coli [Panova 2004]
- 679 s-1 for thymidine (pH 7.0, 60°C); Thermus thermophilus [Szeker 2012]
- 8.25 s-1 for 5-trifluorothymidine (at pH 7.6 and 37°C); Mycoplasma hyorhinis [Vande Voorde 2014]
- 8.5 s-1 for uridine (pH 7.6, 37°C); Mycoplasma hyorhinis [Vande Voorde 2012a]
- 8.6 s-1 for phosphate (cosubstrate uridine, pH 7.6, 37°C); Mycoplasma hyorhinis [Vande Voorde 2012a]
- 83 s-1 for thymidine (pH 7.0, 60°C); Parageobacillus thermoglucosidasius [Szeker 2012]
- 9.03 s-1 for uridine (at pH 7.6 and 37°C); Mycoplasma hyorhinis [Vande Voorde 2014]
- 9.5 s-1 for 5-iododeoxyuridine (pH 7.6, 37°C); Mycoplasma hyorhinis [Vande Voorde 2012a]

kcat/KM:
- 10 mM-1 s-1 for 5-trifluorothymidine (at pH 7.6 and 37°C); Mycoplasma hyorhinis [Vande Voorde 2014]
- 130 mM-1 s-1 for 5-fluorouridine (pH 7.6, 37°C); Mycoplasma hyorhinis [Vande Voorde 2012a]
- 22 mM-1 s-1 for phosphate (cosubstrate deoxythymidine, pH 7.6, 37°C); Mycoplasma hyorhinis [Vande Voorde 2012a]
- 22 mM-1 s-1 for phosphate (cosubstrate uridine, pH 7.6, 37°C); Mycoplasma hyorhinis [Vande Voorde 2012a]
- 43 mM-1 s-1 for deoxyuridine (pH 7.6, 37°C); Mycoplasma hyorhinis [Vande Voorde 2012a]
- 46 mM-1 s-1 for thymidine (pH 7.6, 37°C); Mycoplasma hyorhinis [Vande Voorde 2012a]
- 56.7 mM-1 s-1 for thymidine (at pH 7.6 and 37°C); Mycoplasma hyorhinis [Vande Voorde 2014]
- 66 mM-1 s-1 for 5-iododeoxyuridine (pH 7.6, 37°C); Mycoplasma hyorhinis [Vande Voorde 2012a]
- 70 mM-1 s-1 for 5-fluorodeoxyuridine (pH 7.6, 37°C); Mycoplasma hyorhinis [Vande Voorde 2012a]
- 92 mM-1 s-1 for uridine (pH 7.6, 37°C); Mycoplasma hyorhinis [Vande Voorde 2012a]
- 93 mM-1 s-1 for 5-iodouridine (pH 7.6, 37°C); Mycoplasma hyorhinis [Vande Voorde 2012a]
- 95 mM-1 s-1 for uridine (at pH 7.6 and 37°C); Mycoplasma hyorhinis [Vande Voorde 2014]

Specific activity:
- 0.46 µmol/min/mg (purified recombinant His-tagged enzyme, pH 7.0, 25°C); Parageobacillus thermoglucosidasius [Giessmann 2019]
- 11.2 µmol/min/mg (substrate deoxyuridine, pH 7.5, temperature not specified in the publication); Streptococcus pyogenes [Tran 2011]
- 205 µmol/min/mg; Haemophilus influenzae [Hamamoto 1996]
- 25.5 µmol/min/mg; Haemophilus influenzae [Scocca 1978]
- 28.4 µmol/min/mg (purified recombinant enzyme, pH 8.0, 50°C, substrate uridine); Aneurinibacillus migulanus [Liu 2017]
- 37.5 µmol/min/mg (purified recombinant enzyme, pH 8.0, 50°C, substrate uridine); Lacticaseibacillus paracasei [Liu 2017]
- 43.3 µmol/min/mg (purified recombinant enzyme, pH 8.5, 50°C, substrate uridine); Serratia marcescens [Liu 2017]
- 45 µmol/min/mg (purified recombinant enzyme); Escherichia coli [Panova 2004]
- 5.9 µmol/min/mg (substrate thymidine, pH 7.5, temperature not specified in the publication); Streptococcus pyogenes [Tran 2011]
- 55.8 µmol/min/mg (purified recombinant enzyme, pH 8.0, 50°C, substrate uridine); Siminovitchia fordii [Liu 2017]
- 8.1 µmol/min/mg (substrate uridine, pH 7.5, temperature not specified in the publication); Streptococcus pyogenes [Tran 2011]
- 98.3 µmol/min/mg (purified recombinnat enzyme, pH 8.5, 50°C, substrate uridine); Brevibacillus borstelensis [Liu 2017]
- 99.6 µmol/min/mg; Geobacillus stearothermophilus [Hori 1990]

Function:
- dynamic modelling of phosphorolytic cleavage catalyzed by pyrimidine-nucleoside phosphorylase, differential-dynamical model, kinetics, overview. Py-NPase-catalyzed phosphorylic cleavage reactions are reversible reactions proceeding towards a dynamic equilibrium. The reaction trajectory until equilibrium does not only depend on physical parameters, like temperature and pressure, but also on enzyme concentration, the concentration of substrates, or the presence of products; Parageobacillus thermoglucosidasius [Giessmann 2019]
- evolution (the enzyme belongs to the NP family II); Thermus thermophilus, Geobacillus stearothermophilus, Parageobacillus thermoglucosidasius [Kamel 2020]

Source tissue:
- colorectal cancer cell (PyNPase level quantified by sandwich ELISA using monoclonal anti-human thimidine phosphorylase antibodies 104B and 232-2, no association between PyNPase level and recurrence, disease-free survival at year 2.2 better with low PyNPase levels and high PyNPase-to-dihydropyrimidine dihydrogenase ratio); Homo sapiens [Nishioka 2007]
- colorectum (PyNPase level quantified by sandwich ELISA using monoclonal anti-human thimidine phosphorylase antibodies 104B and 232-2); Homo sapiens [Nishioka 2007]

Variants:
- H169A (about 10% of wild-type activity); Streptococcus pyogenes [Tran 2011]
- H169D (about 1% of wild-type activity); Streptococcus pyogenes [Tran 2011]
- H169N (about 4% of wild-type activity); Streptococcus pyogenes [Tran 2011]
- K162A (complete loss of activity); Streptococcus pyogenes [Tran 2011]
- V220D (almost complete loss of activity); Streptococcus pyogenes [Tran 2011]
- V220E (less than 0.5% of wild-type activity); Streptococcus pyogenes [Tran 2011]

Subunits:
- x * 46000, SDS-PAGE, x * 46271, calculated from sequence; Geobacillus stearothermophilus [Okuyama 1996]
- x * 47600, about, sequence calculation; Parageobacillus thermoglucosidasius [Giessmann 2019]
- dimer (2 * 46000, SDS-PAGE); Haemophilus influenzae [Hamamoto 1996]
- dimer (2 * 54000, SDS-PAGE); Geobacillus stearothermophilus [Hori 1990]
- dimer (revealed by dynamic light-scattering (DynaPro MS/X) of the purified protein, 20 mg protein/ml, 18°C, 20 mM Tris-HCl pH 7.6, 200 mM sodium chloride, particle size distribution with a polydispersity of 18.7%); Thermus thermophilus [Shimizu 2007]
- homodimer (2 * 27500); Escherichia coli [Alexeev 2017]
- homodimer (SDS-PAGE); Thermus thermophilus [Hormigo 2024]

Molecular weight:
- 45400 Da (estimated according to amino acid composition); Thermus thermophilus [Shimizu 2007]
- 46000 Da (2 * 46000, SDS-PAGE); Haemophilus influenzae [Hamamoto 1996]
- 54000 Da (2 * 54000, SDS-PAGE); Geobacillus stearothermophilus [Hori 1990]
- 78000 Da (sedimentation velocity analysis); Geobacillus stearothermophilus [Saunders 1969]
- 85000 Da (gel filtration); Geobacillus stearothermophilus [Hori 1990]
- 86300 Da (in the dimeric state of the purified protein); Thermus thermophilus [Shimizu 2007]
- 92000 Da (gel filtration); Haemophilus influenzae [Hamamoto 1996]

pH optimum:
- 5-6; Bacillus subtilis, Thermus thermophilus [Kamel 2020]
- 6.9; Haemophilus influenzae [Scocca 1978]
- 6.9 (deoxynucleoside substrates); Haemophilus influenzae [Scocca 1971]
- 7 (assay at); Parageobacillus thermoglucosidasius [Giessmann 2019]
- 7-11.5; Geobacillus stearothermophilus [Hori 1990, Kamel 2020]
- 7.2 (uridine, thymidine); Geobacillus stearothermophilus [Saunders 1969]
- 7.4 (ribonucleosides and uracil arabinoside); Haemophilus influenzae [Scocca 1971, Scocca 1978]
- 7.5 (assay at); Escherichia coli [Panova 2004, Alexeev 2017]
- 7.5-8.5; Parageobacillus thermoglucosidasius [Kamel 2020]
- 8.5; Brevibacillus borstelensis [Liu 2017]
- 8.5 (assay at); Siminovitchia fordii, Aneurinibacillus migulanus, Lacticaseibacillus paracasei, Serratia marcescens [Liu 2017]

pH range:
- 5.5-10.5 (activity range, profile overview, recombinant enzyme); Brevibacillus borstelensis [Liu 2017]
- 6-12 (pH 6.0: about 75% of maximal activity, pH 12.0: about 80% of maximal activity); Geobacillus stearothermophilus [Hori 1990]
- 6.9-7.4 (pH 6.9: optimum, pH 7.4: 75% of maximal activity); Haemophilus influenzae [Scocca 1978]

Temperature optimum:
- 25 °C (assay at); Escherichia coli, Parageobacillus thermoglucosidasius [Alexeev 2017, Giessmann 2019]
- 50 °C (assay at); Siminovitchia fordii, Brevibacillus borstelensis, Aneurinibacillus migulanus, Lacticaseibacillus paracasei, Serratia marcescens [Liu 2017]
- 60 °C; Pectobacterium carotovorum, Parageobacillus thermoglucosidasius [Zaks 1997, Kamel 2020]
- 70 °C; Haemophilus influenzae, Geobacillus stearothermophilus [Hamamoto 1996, Hori 1990, Kamel 2020]
- 99 °C (above); Bacillus subtilis, Thermus thermophilus [Kamel 2020]

Temperature range:
- thermophilic signature of the enzyme, overview; Bacillus subtilis, Thermus thermophilus, Geobacillus stearothermophilus, Parageobacillus thermoglucosidasius [Kamel 2020]
- 40-70 °C (activity range, profile overview, recombinant enzyme); Brevibacillus borstelensis [Liu 2017]

pH stability:
- 5-9 (stable); Haemophilus influenzae [Hamamoto 1996]
- 7-9.8 (purified enzyme, stable at); Brevibacillus borstelensis [Liu 2017]

Thermal stability:
- 40 °C (purified recombinant enzyme, pH 8.5, 1 h, 90% activity remaining); Brevibacillus borstelensis [Liu 2017]
- 45 °C (purified recombinant enzyme, pH 8.5, 1 h, 80% activity remaining); Brevibacillus borstelensis [Liu 2017]
- 50 °C (purified recombinant enzyme, pH 8.5, 1 h, 43.7% activity remaining); Lacticaseibacillus paracasei [Liu 2017]
- 50 °C (purified recombinant enzyme, pH 8.5, 1 h, 49.6% activity remaining); Siminovitchia fordii [Liu 2017]
- 50 °C (purified recombinant enzyme, pH 8.5, 1 h, 52.1% activity remaining); Serratia marcescens [Liu 2017]
- 50 °C (purified recombinant enzyme, pH 8.5, 1 h, 65.6% activity remaining); Aneurinibacillus migulanus [Liu 2017]
- 50 °C (purified recombinant enzyme, pH 8.5, 1 h, 75% activity remaining); Brevibacillus borstelensis [Liu 2017]
- 55 °C (purified recombinant enzyme, pH 8.5, 1 h, 70% activity remaining); Brevibacillus borstelensis [Liu 2017]
- 60 °C (60 min, stable); Geobacillus stearothermophilus [Saunders 1969]
- 60 °C (purified enzyme, half-life is over 16 h); Parageobacillus thermoglucosidasius [Kamel 2020]
- 60 °C (purified recombinant enzyme, pH 8.5, 1 h, 10% activity remaining); Brevibacillus borstelensis [Liu 2017]
- 60 °C (stable below); Haemophilus influenzae [Hamamoto 1996]
- 60-80 °C (fusion enzymes of thymidine phosphorylase and purine nucleoside phosphorylase I retain approximately 70-80% of their phosphorolytic activity for thymidine phosphorylase domain after 48 h at 60°C. The thymidine phosphorylase domain exhibits a half-life of around 24 h at both 70 and 80°C); Thermus thermophilus [Hormigo 2024]
- 70 °C (half-life 1.6 h); Parageobacillus thermoglucosidasius, Thermus thermophilus [Szeker 2012]
- 70 °C (half-life: 25 min in 20 mM potassium phosphate, 15.1 h in 20 mM potassium phosphate and 1 mM 5-methyluridine); Geobacillus stearothermophilus [Hori 1990]
- 70 °C (purified enzyme, half-life is 1.6 h); Parageobacillus thermoglucosidasius [Kamel 2020]
- 70 °C (purified enzyme, half-life is 23 min in the presence of 20 mM potassium phosphate and 1 mM inosine, and 15.1 h in the presence of 20 mM potassium phosphate and 1 mM 5-methyluridine); Geobacillus stearothermophilus [Kamel 2020]
- 80 °C (1 h, 20 mM potassium phosphate, complete inactivation); Geobacillus stearothermophilus [Hori 1990]
- 80 °C (purified enzyme, half-life is over 23 h); Thermus thermophilus [Kamel 2020]

Stability:
- repeated cycles of freezing and thawing inactivate the enzyme if phosphate is absent; Haemophilus influenzae [Scocca 1978]
- the enzyme is quite labile during the course of purification, dithiothreitol and glycerol are required for stability; Haemophilus influenzae [Scocca 1978]

Storage:
- -20°C, in presence of phosphate, glycerol and dithiothreitol, stable for 6 months; Haemophilus influenzae [Scocca 1971, Scocca 1978]
- 25°C, His-tagged fusion enzymes of thymidine phosphorylase and purine nucleoside phosphorylase I demonstrate solubility at room temperature; Thermus thermophilus [Hormigo 2024]
- 4°C, when stored at 4°C, the solubility of His-tagged fusion enzymes of thymidine phosphorylase and purine nucleoside phosphorylase I is reduced, leading to the formation of insoluble aggregates; Thermus thermophilus [Hormigo 2024]

Oxidation stability:
- the purified enzyme is stable at 50% DMF, 50% DMSO, and 50% 2-MeTHF; Thermus thermophilus [Kamel 2020]

Crystal structure:
- crystal structure of the enzyme with the substrate analog, pseudouridine, in its active site is solved to 2.1 A; Geobacillus stearothermophilus [Pugmire 1998]
- crystallized at 18°C using the oil-microbatch method with PEG 4000 as a precipitant. A native data set is collected to 1.8 A resolution using synchrotron radiation. The crystal belongs to the monoclinic space group P2(1), with unit-cell parameters a = 58.83, b = 76.23, c = 103.86 A, beta = 91.3; Thermus thermophilus [Shimizu 2007]
- crystals: monoclinic with dimensions of 0.13 * 0.13 * 0.07 mm, X-ray diffraction to 1.8 Å using synchrotron radiation at -173°C, belong to space group P2(1), asymmetric unit contains dimer with local pseudo-twofold symmetry, unit-cell parameters: a: 58.83, b: 76.23, c: 103.86, beta: 91.3°, oil-microbatch method: 1 week at 18°C, drop: 0.5 microlitre precipitant solution (27.5% (w/v) PEG 4000 in 100 mM HEPES-NaOH pH 7.5, 10 mM CaCl2) + 0.5 microlitre protein solution (21.7 mg/ml in 20 mM Tris-HCl pH8, 200 NaCl); Thermus thermophilus [Shimizu 2007]
- hanging-drop vapor diffusion method, crystals of the protein-inhibitor complex with the substrate analog pseudouridine; Geobacillus stearothermophilus [Zhou 1999]
- in complex with the products, ribose 1-phosphate and uracil, at 1.8 A resolution. The biological unit is a hexamer with an alpha/beta monomeric fold. Residue His169 structurally aligns with Arg168 of the Escherichia coli uridine phosphorylase structure. A second active site residue, Lys162, is not present in previously determined uridine phosphorylase structures and interacts with O2 of uracil; Streptococcus pyogenes [Tran 2011]

Cloning:
- expressed in Escherichia coli BL21 cells; Thermus thermophilus [Hormigo 2024]
- expressed in Escherichia coli BL21(DE3) pLysS cells; Mycoplasma hyorhinis [Vande Voorde 2014]
- expression in Escherichia coli; Geobacillus stearothermophilus, Klebsiella aerogenes, Mycoplasma hyorhinis, Parageobacillus thermoglucosidasius, Thermus thermophilus [Zhou 1999, Tang 2010, Vande Voorde 2012a, Szeker 2012, Okuyama 1996]
- expression of enzymes with uridine and thymidine phosphorylase activities in strain BL21(DE3); Escherichia coli [Panova 2004]
- gene mining using the sequence of Geobacillus stearothermophilus gene pdp (UniProt ID P77836) as search model, recombinant expression in Escherichia coli strain BL21(DE3), sequence comparisons; Siminovitchia fordii, Brevibacillus borstelensis, Aneurinibacillus migulanus, Lacticaseibacillus paracasei, Serratia marcescens [Liu 2017]
- pET-11a for expression in Escherichia coli BL21 (DE3); Thermus thermophilus [Shimizu 2007]
- recombinant expression of N-terminally His6-tagged Py-NPase in Escherichia coli strain BL21; Parageobacillus thermoglucosidasius [Giessmann 2019]

Purification:
- harvested with 5 mM 2-mercaptoethanol and 500 mM NaCl in Tris-HCl pH 8, extract desalted with HiPrep 2610, recombinant protein eluted with 0-300 mM NaCl from Super Q Toyopearl 650M column, eluted from Bio-Scale CHT-20-1 column with 10-100 mM NaCl in phosphate-NaOH pH 7, concentrated by ultracentrifugation with 10 kDa cut-off, eluted from HiLoad 16/60 Superdex 200 prep-grade column with 200 mM NaCl in Tris-HCl pH 8, concentrated by ultracentrifugation to 21.7 mg/ml, stored at -70 °C; Thermus thermophilus [Shimizu 2007]
- HisTrap column chromatography and Superdex 200 gel filtration; Thermus thermophilus [Hormigo 2024]
- recombinant enzymes; Escherichia coli [Panova 2004]
- recombinant N-terminally His6-tagged Py-NPase from Escherichia coli strain BL21 by nickel affinity chromatography; Parageobacillus thermoglucosidasius [Giessmann 2019]

Application:
- medicine (the cytostatic and antiviral activity of pyrimidine nucleoside analogues is markedly decreased by a Mycoplasma hyorhinis infection and the phosphorolytic activity of the mycoplasmas is responsible for this); Mycoplasma hyorhinis [Vande Voorde 2012a]
- synthesis (overexpression of enzyme in Escherichia coli, medium optimization and presence of uridine and 5-fluorouracil results in conversion of more than 90% of uridine to 5-fluorouridine by the cells); Klebsiella aerogenes [Tang 2010]
- synthesis (production of ribavirin, which is an antiviral drug); Pectobacterium carotovorum [Zaks 1997]
- synthesis (the enzyme is useful in biocatalytic production of 2,6-dichloropurine 2'-deoxyriboside and 6-chloro-2-fluoropurine 2'-deoxyriboside); Parageobacillus thermoglucosidasius [Kamel 2020]
- synthesis (the enzyme is useful in biocatalytic production of 2-chloro-2'-deoxyadenosine (cladribine), adenine-arabinoside, 2-fluoroadenine arabinoside, and 5-methyluridine); Geobacillus stearothermophilus [Kamel 2020]
- synthesis (the enzyme is useful in biocatalytic production of 2-chloroadenine riboside, 2-fluoroadenine riboside, 2,6-diaminopurine 2'-deoxyriboside, 2-chloro-2'-deoxyadenosine, 2-fluoro-2'-deoxyadenosine, 2'-deoxy-2'-fluoroadenosine, 2'-deoxy-2'-fluoro-arabinofuranosyl adenine, 2,6-diaminopurine arabinoside, 2,6-dichloropurine arabinoside, 6-chloro-2-fluoropurine arabinoside, and 5-iododeoxyuridine); Thermus thermophilus [Kamel 2020]

Names used:
- AmPyNP; Aneurinibacillus migulanus, Serratia marcescens [Liu 2017]
- BbPyNP; Brevibacillus borstelensis [Liu 2017]
- BfPyNP; Siminovitchia fordii [Liu 2017]
- BsPyNP; Bacillus subtilis [Kamel 2020]
- deoA; Aneurinibacillus migulanus, Lacticaseibacillus paracasei, Serratia marcescens [Liu 2017]
- GsPyNP; Geobacillus stearothermophilus [Kamel 2020]
- GtPyNP; Parageobacillus thermoglucosidasius [Kamel 2020]
- LpPyNP; Lacticaseibacillus paracasei [Liu 2017]
- PDP; Bacillus subtilis [Kamel 2020]
- Py-NPase; Parageobacillus thermoglucosidasius [Giessmann 2019]
- PYNP; Thermus thermophilus, Bacillus subtilis, Mycoplasma hyorhinis, Geobacillus stearothermophilus, Parageobacillus thermoglucosidasius [Shimizu 2007, Serra 2013, Vande Voorde 2014, Kamel 2020, Hormigo 2024, Eistrikh-Heller 2022]
- pynpase; Homo sapiens [Nishioka 2007]
- pyrimidine NP; Thermus thermophilus [Hormigo 2024]
- pyrimidine nucleoside phosphorylase; Escherichia coli, Thermus thermophilus, Homo sapiens, Bacillus subtilis, Mycoplasma hyorhinis, Geobacillus stearothermophilus, Parageobacillus thermoglucosidasius [Panova 2004, Shimizu 2007, Nishioka 2007, Serra 2013, Vande Voorde 2014, Kamel 2020, Hormigo 2024]
- pyrimidine-nucleoside phosphorylase; Bacillus subtilis [Eistrikh-Heller 2022]
- pyrimidine/purine nucleoside phosphorylase (UniProt); Escherichia coli [Alexeev 2017]
- thymidine phosphorylase; Thermus thermophilus [Hormigo 2024]
- TTHA1771; Thermus thermophilus [Shimizu 2007]
- TtPyNP; Thermus thermophilus [Kamel 2020]

References:
[Hamamoto 1996] Hamamoto, T.; Noguchi, T.; Midorikawa, Y. Purification and characterization of purine nucleoside phosphorylase and pyrimidine nucleoside phosphorylase from Bacillus stearothermophilus TH 6-2 (1996), Biosci. Biotechnol. Biochem., 60, 1179-1180.
[Scocca 1971] Scocca, J.J. Purification and substrate specificity of pyrimidine nucleoside phosphorylase from Haemophilus influenzae (1971), J. Biol. Chem., 246, 6606-6610.
[Saunders 1969] Saunders, P.P.; Wilson, B.A.; Saunders, G.F. Purification and comparative properties of a pyrimidine nucleoside phosphorylase from Bacillus stearothermophilus (1969), J. Biol. Chem., 244, 3691-3697.
[Pugmire 1998] Pugmire, M.J.; Ealick, S.E. The crystal structure of pyrimidine nucleoside phosphorylase in a closed conformation (1998), Structure, 6, 1467-1479.
[Zhou 1999] Zhou, M.; Pugmire, M.J.; Vuong, B.Q.; Ealick, S.E. Cloning, expression and crystallization of pyrimidine nucleoside phosphorylase from Bacillus stearothermophilus (1999), Acta Crystallogr. Sect. D, 55, 287-290.
[Scocca 1978] Scocca, J.J. Pyrimidine nucleoside phosphorylase from Haemophilus influenzae (1978), Methods Enzymol., 51, 432-437.
[Hori 1990] Hori, N.; Watanabe, M.; Yamazaki, Y.; Mikami, Y. Purification and characterization of thermostable pyrimidine nucleoside phosphorylase from Bacillus stearothermophilus (1990), Agric. Biol. Chem., 54, 763-768.
[Zaks 1997] Zaks, A.; Dodds, D.R. Application of biocatalysts and biotransformation to the synthesis of pharmaceuticals (1997), Drug Discov. Today, 2, 513-531.
[Panova 2004] Panova, N.G.; Shcheveleva, E.V.; Alexeev, C.S.; Mukhortov, V.G.; Zuev, A.N.; Mikhailov, S.N.; Esipov, R.S.; Chuvikovsky, D.V.; Miroshnikov, A.I. Use of 4-thiouridine and 4-thiothymidine in studies on pyrimidine nucleoside phosphorylases (2004), Mol. Biol., 38, 770-776.
[Shimizu 2007] Shimizu, K.; Kunishima, N. Purification, crystallization and preliminary X-ray diffraction study on pyrimidine nucleoside phosphorylase TTHA1771 from Thermus thermophilus HB8 (2007), Acta Crystallogr. Sect. F, 63, 308-310.
[Nishioka 2007] Nishioka, M.; Miyamoto, H.; Kurita, N.; Higashijima, J.; Yoshikawa, K.; Miyatani, T.; Shimada, M. Pyrimidine nucleoside phosphorylase and dihydropyrimidine dihydrogenase activities as predictive factors for the efficacy of doxifluridine together with mitomycin C as adjuvant chemotherapy in primary colorectal cancer (2007), Hepatogastroenterology, 54, 1089-1093.
[Tang 2010] Tang, Y.; Ni, M.; Wu, W.; Sun, J.; Zhou, C. Biotransformation of the antitumor intermediate 5-fluorouridine by recombinant Escherichia coli with high pyrimidine nucleoside phosphorylase activity (2010), Biocatal. Biotransform., 28, 130-136.
[Vande Voorde 2012a] Vande Voorde, J.; Gago, F.; Vrancken, K.; Liekens, S.; Balzarini, J. Characterization of pyrimidine nucleoside phosphorylase of Mycoplasma hyorhinis: implications for the clinical efficacy of nucleoside analogues (2012), Biochem. J., 445, 113-123.
[Tran 2011] Tran, T.H.; Christoffersen, S.; Allan, P.W.; Parker, W.B.; Piskur, J.; Serra, I.; Terreni, M.; Ealick, S.E. The crystal structure of Streptococcus pyogenes uridine phosphorylase reveals a distinct subfamily of nucleoside phosphorylases (2011), Biochemistry, 50, 6549-6558.
[Szeker 2012] Szeker, K.; Zhou, X.; Schwab, T.; Casanueva, A.; Cowan, D.; Mikhailopulo, I.; Neubauer, P. Comparative investigations on thermostable pyrimidine nucleoside phosphorylases from Geobacillus thermoglucosidasius and Thermus thermophilus (2012), J. Mol. Catal. B, 84, 27-34.
[Serra 2013] Serra, I.; Bavaro, T.; Cecchini, D.; Daly, S.; Albertini, A.; Terreni, M.; Ubiali, D. A comparison between immobilized pyrimidine nucleoside phosphorylase from Bacillus subtilis and thymidine phosphorylase from Escherichia coli in the synthesis of 5-substituted pyrimidine 2'-deoxyribonucleosides (2013), J. Mol. Catal. B, 95, 16-22.
[Vande Voorde 2014] Vande Voorde, J.; Liekens, S.; Gago, F.; Balzarini, J. The pyrimidine nucleoside phosphorylase of Mycoplasma hyorhinis and how it may affect nucleoside-based therapy (2014), Nucleosides Nucleotides Nucleic Acids, 33, 394-402.
[Kamel 2020] Kamel, S.; Thiele, I.; Neubauer, P.; Wagner, A. Thermophilic nucleoside phosphorylases their properties, characteristics and applications (2020), Biochim. Biophys. Acta, 1868, 140304 .
[Liu 2017] Liu, K.; Zhou, Y.; Zhang, J.; Chu, J.; Zhang, Y.; He, B. A thermostable pyrimidine nucleoside phosphorylase from Brevibacillus borstelensis LK01 for synthesizing halogenated nucleosides (2017), Biotechnol. Lett., 39, 1903-1910 .
[Alexeev 2017] Alexeev, C.S.; Sivets, G.G.; Safonova, T.N.; Mikhailov, S.N. Substrate specificity of E. coli uridine phosphorylase. Further evidences of high-syn conformation of the substrate in uridine phosphorolysis (2017), Nucleosides Nucleotides Nucleic Acids, 36, 107-121.
[Giessmann 2019] Giessmann, R.; Krausch, N.; Kaspar, F.; Bournazou, M.; Wagner, A.; Neubauer, P.; Gimpel, M. Dynamic modelling of phosphorolytic cleavage catalyzed by pyrimidine-nucleoside phosphorylase (2019), Processes, 7, 380.
[Okuyama 1996] Okuyama, K.; Hamamoto, T.; Noguchi, T.; Midorikawa, Y. Molecular cloning and expression of the pyrimidine nucleoside phosphorylase gene from Bacillus stearothermophilus TH 6-2 (1996), Biosci. Biotechnol. Biochem., 60, 1655-1659 .
[Hormigo 2024] Hormigo, D.; Del Arco, J.; Acosta, J.; Fuerst, M.J.L.J.; Fernandez-Lucas, J. Engineering a bifunctional fusion purine/pyrimidine nucleoside phosphorylase for the production of nucleoside analogs (2024), Biomolecules, 14, 1196.
[Eistrikh-Heller 2022] Eistrikh-Heller, P.; Rubinsky, S.; Samygina, V.; Lashkov, A. Calculation of free energy of binding for widely specific pyrimidine-nucleoside phosphorylase and suspected inhibitors (2022), Russ. J. Bioorg. Chem., 48, 1262-1272.